Pathway figure: Abiotic stress signalings and the related E3 ligases
Paper: Regulation of Abiotic Stress Signal Transduction by E3 Ubiquitin Ligases in Arabidopsis. Jae-Hoon Lee, et al. Mol Cells. 2011 Mar 31;31(3):201-208. PMC3932693, F2
Possible Homo sapiens genes, matched automatically to the figure's text: ICE1, SKP1, CEBPZ, RBPJ, MYC, TFAP2A, MYB

Caption: Abiotic stress signalings and the related E3 ligases. (A, B) Schematic representation of water-deficit stress signaling in the presence or absence of ABA (A) and the involvement of E3 ligases in ABA-mediated drought signaling via AREB/ABF/ ABI5/DPBF bZIP subfamily (B). ‘Substrate modification’ indicates either negative regulation by polyubiquitination or positive regulation by monou-biquitination. (C, D) Simplified scheme of cold signaling pathway (C) and the negative regulation of ICE1 by HOS1 E3 ligase (D). The protein stability of ICE1 is negatively regulated by ubiquitination, whereas its activity is positively regulated by phosphorylation and sumoylation. The activated ICE1 binds to MYCRS in the promoter region of CBF3 and then positively regulates the expression of CBF3 and its downstream genes. ‘P’ and ‘S’ indicates phosphate and small ubiquitin-related modifier (SUMO), respectively.
